Genes found altered in Central Carbon Metabolism (CCM) pathway in gingivo-buccal oral cancer
Application of Random Forest and data integration identifies three dysregulated genes and enrichment of Central Carbon Metabolism pathway in Oral Cancer. Srija Mukhopadhyay, et al. BMC Cancer. 2020;20:1219. PMC7737291, Fig. 1

Genes found altered in Central Carbon Metabolism (CCM) pathway in gingivo-buccal oral cancer. EGFR, SLC7A5, NTRK3, the three key genes (marked in blue and appearing on the vertical lines to the left of the figure), were significantly dysregulated in the CCM pathway

Possible Homo sapiens genes, matched automatically to the figure's text: CIT, GLA, PTH, PIR
